Enzyme: Prkd2
Species: Mus musculus
Database: iPTMnet
Note: the organism is that of the substrates

Substrates (phosphorylation sites) (1):
- Prkd2 (protein kinase D2): S711 (UniProt); S873 (UniProt); PMID 20819079
